acta1a (ZFIN:ZDB-GENE-050417-267)
GO-CAM causal activity model. Organism: Danio rerio.

Annotated activities:
- acta1a acts causally upstream of or within skeletal muscle fiber development [PMID 29420541]